MNXR201481: reaction in the MetaNetX namespace

Reaction: N-acetyl-alpha-D-glucosaminyl-[heparan sulfate](n) (MNXM1088799) + H2O (WATER) = alpha-D-glucosaminyl-[heparan sulfate](n) (MNXM1088994) + acetate (MNXM26)
Not balanced or not checked.
Compounds:
- N-acetyl-alpha-D-glucosaminyl-[heparan sulfate](n) (MNXM1088799; rheaP:11585)
- H2O (WATER; mnx:WATER), H2O, charge 0, SMILES [H]O[H]
- alpha-D-glucosaminyl-[heparan sulfate](n) (MNXM1088994; rheaP:9830)
- acetate (MNXM26; chebi:30089), C2H3O2, charge -1, SMILES CC(=O)[O-]

The same reaction in each source database:
- Rhea 70587: N-acetyl-alpha-D-glucosaminyl-[heparan sulfate](n) + H2O = alpha-D-glucosaminyl-[heparan sulfate](n) + acetate
